P2RX5 (Homo sapiens): relations recorded in Comparative Toxicogenomics Database
Pathway Commons computed the links between genes from records about chemicals. Many just mean that two genes share a chemical or a treatment in the cited papers.

P2RX5 has its expression controlled by NOG [PMID 27188386].
P2RX5 is affected by (-)-demecolcine [PMID 23649840]; 17beta-estradiol [PMID 31614463]; 2,3,7,8-tetrachlorodibenzodioxine [PMID 22298810]; 4-hydroxynon-2-enal [PMID 12419474]; Copper [PMID 20971185]; N(alpha)-methyl-L-tryptophan [PMID 31054353]; S-(1,2-dichlorovinyl)-L-cysteine [PMID 35811015]; Vincristine [PMID 23649840]; all-trans-retinoic acid [PMID 23724009]; aristolochic acid A [PMID 33212167]; benzo[a]pyrene [PMID 20106945, 21569818, 21632981, 27901495, 32234424]; cisplatin [PMID 27392435]; cyclosporin A [PMID 20106945, 21632981, 25562108, 27989131]; dorsomorphin [PMID 27188386]; doxorubicin [PMID 29803840]; entinostat [PMID 26272509, 27188386]; ethyl methanesulfonate [PMID 23649840]; ethylparaben [PMID 37690743]; formaldehyde [PMID 23649840]; lead(0) [PMID 28903495]; lipopolysaccharide [PMID 35811015]; methyl methanesulfonate [PMID 23649840]; methylmercury chloride [PMID 28001369]; nickel atom [PMID 25583101]; paracetamol [PMID 29067470, 33387578].
P2RX5 is affected by potassium chromate [PMID 22714537]; silicon dioxide [PMID 25895662]; sunitinib [PMID 31533062]; tamibarotene [PMID 17229644]; valproic acid [PMID 23179753, 29154799].